aspirin triggered resolvin E biosynthesis
Source: HumanCyc, through Pathway Commons. Organism: Homo sapiens.
Genes (3): ALOX5, LTA4H, PTGS2
Small molecules (7): 18(R)-HEPE(1-); 5(S)-hydroperoxy-18(R)-hydroxy-(6E,8Z,11Z,14Z,16E)-icosapentaenoate; acceptor; all-cis-5,8,11,14,17-icosapentaenoate; hydrogen donor; resolvin E1(1-); resolvin E2(1-)
Pathway Commons derived these pairs by rule from the database's reactions. Any PMIDs belong to those reactions, and may not test the pair.

Relations between its molecules:
ALOX5 catalyses a step that precedes the step catalysed by LTA4H [PMID 1897988, 2995393, 3006030, 3118366, 3164719, 6322165 and 13 more].
PTGS2 catalyses a step that precedes the step catalysed by ALOX5 [PMID 7568157, 12391014, 15753205, 17114001].
Each of 5(S)-hydroperoxy-18(R)-hydroxy-(6E,8Z,11Z,14Z,16E)-icosapentaenoate, 18(R)-HEPE(1-) is consumed under control of ALOX5 [PMID 17114001].
hydrogen donor is consumed under control of PTGS2 [PMID 7568157, 12391014, 15753205, 16373578].
all-cis-5,8,11,14,17-icosapentaenoate is consumed under control of PTGS2 [PMID 15753205].
5(S)-hydroperoxy-18(R)-hydroxy-(6E,8Z,11Z,14Z,16E)-icosapentaenoate is used to produce acceptor, resolvin E2(1-).
hydrogen donor is used to produce 18(R)-HEPE(1-), resolvin E2(1-); acceptor [PMID 3107223, 3931955, 6406469, 9378846, 10027795, 11050152 and 4 more].
all-cis-5,8,11,14,17-icosapentaenoate is used to produce 18(R)-HEPE(1-), acceptor.
18(R)-HEPE(1-) is used to produce 5(S)-hydroperoxy-18(R)-hydroxy-(6E,8Z,11Z,14Z,16E)-icosapentaenoate.
ALOX5 controls production of 5(S)-hydroperoxy-18(R)-hydroxy-(6E,8Z,11Z,14Z,16E)-icosapentaenoate [PMID 17114001].
LTA4H controls production of resolvin E1(1-) [PMID 21206090].
PTGS2 controls production of acceptor [PMID 7568157, 12391014, 15753205, 16373578]; 18(R)-HEPE(1-) [PMID 15753205].
5(S)-hydroperoxy-18(R)-hydroxy-(6E,8Z,11Z,14Z,16E)-icosapentaenoate reacts with hydrogen donor.
hydrogen donor reacts with all-cis-5,8,11,14,17-icosapentaenoate.